Organism: Homo sapiens
Source: DisGeNet, disease

Members (14):
B3GALNT2, B4GAT1, CRPPA, DAG1, FKRP, FKTN, GMPPB, LARGE1, POMGNT1, POMGNT2, POMK, POMT1, POMT2, RXYLT1

Category: MUSCULAR DYSTROPHY, LIMB-GIRDLE, TYPE 2K